Reaction: Long-chain alcohol + Acylglycerone phosphate <-> Long-chain acid anion + O-Alkylglycerone phosphate (SABIO-RK)